Relations of Homo sapiens CCDC144BP in Comparative Toxicogenomics Database, through Pathway Commons
Gene-to-gene relations here were derived automatically, often by joining two papers through a shared chemical. They need not mean that one gene acts on the other.

CCDC144BP has its expression controlled by INS [PMID 28628672].
CCDC144BP is affected by 3-isobutyl-1-methyl-7H-xanthine [PMID 28628672]; BKM120 [PMID 36139627]; N,N-diethyl-m-toluamide [PMID 28991164]; benzo[a]pyrene [PMID 27901495]; bisphenol A [PMID 28628672, 32387340]; cisplatin [PMID 27392435]; dexamethasone [PMID 28628672]; fipronil [PMID 28991164]; indometacin [PMID 28628672]; perfluorooctanoic acid [PMID 36326898]; silicon dioxide [PMID 23806026, 25895662]; sodium arsenite [PMID 28595984]; sotorasib [PMID 36139627]; trametinib [PMID 36139627].